Proposed mechanism of LRRC56 regulation BC progression via RhoA/ROCKs axis
Leucine-rich repeat-containing 56 promotes breast cancer progression via modulation of the RhoA/ROCKs signaling axis. Xiqian Zhou, et al. Mol Biomed. 2025 Dec;6(NA). PMC12089637, F7

The proposed mechanism of LRRC56 regulation BC progression via RhoA/ROCKs axis. LRRC56 interacts with IFT88 to regulate YAP1 expression via modulating RhoA/ROCKs signaling pathway and regulates integrins and several other key molecules to reprogram ECM and EMT to mediate BC metastasis. Created in BioRender. Fontana. T. (2024) (https://BioRender.com/a23j248)

Candidate Homo sapiens genes, from OCR of the figure and alias matching: RHOA, LRRC56, IFT88, CFL1, YAP1
